MNXR187623: reaction in the MetaNetX namespace

Reaction: Peptides-holder (MNXM1091371) + 5-L-glutamyl amino acid (MNXM2091) = alpha-Amino acid (MNXM735847) + 5-L-GLUTAMYL-PEPTIDE (MNXM741394)
Not balanced or not checked.

The same reaction in each source database:
- ModelSEED rxn47766: alpha-Amino acid + 5-L-GLUTAMYL-PEPTIDE = 5-L-Glutamyl amino acid + Peptides-holder
